Didymin is involved in lung cancer cell signaling pathways
Recent Trends in Potential Therapeutic Applications of the Dietary Flavonoid Didymin. Qing Yao, et al. Molecules. 2018 Oct;23(10):2547. PMC6222367, F3

Didymin is involved in lung cancer cell signaling pathways. The main pathway of apoptosis of A549 and H460 cells induced by didymin is the Fas/Fas ligand apoptotic system. Fas is a cell surface receptor when its ligand (FasL) recognizes and activates Fas; it leads to oligomerization of the intracellular death domain and recruitment of the intracellular adaptor Fas-associated death domain (FADD). After binding, FADD can activate procaspase-8 and procaspase-10 in the death-inducing signaling complex, causing A549 and H460 cells apoptosis or death without the mediation of p53 and p21/WAF1.

Candidate Homo sapiens genes, from OCR of the figure and alias matching: FASLG, FADD, FAS, TP53
